Phospho-2-dehydro-3-deoxyheptonate aldolase, Tyr-sensitive (aroF, b2601, UniProt P00888); also called 3-deoxy-D-arabino-heptulosonate 7-phosphate synthase, DAHP synthase, Phospho-2-keto-3-deoxyheptonate aldolase

Organism: Escherichia coli K-12 MG1655
EC: 2.5.1.54
General function: Involved in catalytic activity
Specific function: Stereospecific condensation of phosphoenolpyruvate (PEP) and D-erythrose-4-phosphate (E4P) giving rise to 3-deoxy-D- arabino-heptulosonate-7-phosphate (DAHP)

Pathways
Metabolic pathways (eco01100); Phenylalanine, tyrosine and tryptophan biosynthesis (ec00400)

Metabolites
2-Dehydro-3-deoxy-D-arabino-heptonate 7-phosphate; 3-deoxy-D-arabino-heptulosonate-7-phosphate; D-Erythrose 4-phosphate; Inorganic phosphate; Phosphate; Phosphoenolpyruvic acid; Water

Gene Ontology
Function: 3-deoxy-7-phosphoheptulonate synthase activity; catalytic activity; transferase activity; transferase activity, transferring alkyl or aryl (other than methyl) groups
Process: aromatic amino acid family biosynthetic process; biosynthetic process; cellular amino acid and derivative metabolic process; cellular amino acid biosynthetic process; cellular amino acid metabolic process; cellular metabolic process; metabolic process

References
PMID 9278503, PMID 2857723, PMID 16738553, PMID 6104668, PMID 6396419, PMID 9056491, PMID 6146618, PMID 1977738, PMID 9205837